RbsR - Streptomycetaceae
Streptomycetaceae, RegPrecise 3

Biological process: Ribose utilization
Effector: Ribose
Regulator family: LacI
Regulator type: Transcription factor
Regulation mode: repressor
Genomes: Streptomyces coelicolor A3(2) (5 genes); Streptomyces avermitilis MA-4680 (5 genes); Streptomyces griseus subsp. griseus NBRC 13350 (5 genes)
Most common sites: CCGTGTAATCGATTCCACGA, CGATGTAATCGATTCCACGA, CCGTGTAATCGATTCCATGG

Regulated gene orthologs, most conserved first:
- rbsR (Transcriptional repressor of ribose utilization, LacI famil): 3 of 3 genomes (SCO2745, SAV_5320, SGR_1097)
- rbsA (Ribose ABC transporter, ATP-binding protein (TC 3.A.1.2.1)): 3 of 3 genomes (SCO2746, SAV_5319, SGR_1096)
- rbsBC (Ribose ABC transport system, periplasmic ribose-binding protein RbsB (TC 3.A.1.2.1) / Ribose ABC transport system, permease protein RbsC (TC 3.A.1.2.1)): 3 of 3 genomes (SCO2747, SAV_5318, SGR_1095)
- rbsK (Ribokinase (EC 2.7.1.15)): 3 of 3 genomes (SCO2748, SAV_5317, SGR_1094)
- rbsD (D-ribose pyranase (D-ribose mutarotase) (EC 5.5.1.n1)): 3 of 3 genomes (SCO2749, SAV_5316, SGR_1093)
